Reaction: 1,2-Diacyl-sn-glycerol(18:1(9Z)/20:4(5Z,8Z,11Z,14Z)) + phosphate = 1-9-octadecenoyl-2-5,8,11,14-eicosatetraenoyl-sn-glycerol-3-phosphate + H2O
Not balanced or not checked.
Compounds:
- 1,2-Diacyl-sn-glycerol(18:1(9Z)/20:4(5Z,8Z,11Z,14Z)) (MNXM1091548; biggM:12dgr1819Z204n6)
- phosphate (MNXM9; chebi:43474), HO4P, charge -2, SMILES [H]OP(=O)([O-])[O-]
- 1-9-octadecenoyl-2-5,8,11,14-eicosatetraenoyl-sn-glycerol-3-phosphate (MNXM1093558; biggM:pa1819Z204n6)
- H2O (WATER; mnx:WATER), H2O, charge 0, SMILES [H]O[H]

The same reaction in each source database:
- BiGG: Phosphate + 1,2-Diacyl-sn-glycerol(18:1(9Z)/20:4(5Z,8Z,11Z,14Z)) = H2O H2O + 1-9-octadecenoyl-2-5,8,11,14-eicosatetraenoyl-sn-glycerol-3-phosphate

Names: Phosphatidate phosphatase(18:1(9Z)/20:4(5Z,8Z,11Z,14Z))

Source identifiers: BiGG PAPA_OLE_ARA_c
MetaNetX MNXR160281
